gibberellin biosynthesis III (early C-13 hydroxylation) (MetaCyc pathway; reactions matched in BKMS-react)

1. gibberellin 20 + 2-oxoglutarate + O2 = gibberellin 1 + succinate + CO2
   enzyme: gibberellin 2beta-dioxygenase (EC 1.14.11.13) [Arabidopsis thaliana GA2OX1, GA2OX2, GA2OX3, GA2OX4, GA2OX6, GA2OX7, GA2OX8]; gibberellin 3beta-dioxygenase (EC 1.14.11.15) [Arabidopsis thaliana GA3OX1, GA3OX2, GA3OX3, GA3OX4]
   note: GA3OX1; natural substrates
   ids: KEGG R03009; MetaCyc RXN1F-170; SABIO-RK 8707; BRENDA BR40454
2. Gibberellin A53 + 2-Oxoglutarate + Oxygen <=> Gibberellin A44 diacid + Succinate + CO2
   enzyme: no enzyme assigned;  (EC 1.14.11); gibberellin-44 dioxygenase (EC 1.14.11.12)
   note: GA 20-oxidase (2-oxoglutarate dependent dioxygenase)   Ref.: 1. Plant Cell Physiol. 41(3): 251-257 (2000); natural substrates
   ids: KEGG R05097; MetaCyc RXN1F-167; SABIO-RK 4719
3. Gibberellin A44 diacid + 2-Oxoglutarate + Oxygen <=> Gibberellin A19 + Succinate + CO2 + H2O
   enzyme: no enzyme assigned; gibberellin-44 dioxygenase (EC 1.14.11.12)
   note: natural substrates
   ids: KEGG R03806; MetaCyc RXN1F-168; SABIO-RK 3563
4. Gibberellin A19 + 2 2-Oxoglutarate + 2 Oxygen <=> Gibberellin A20 + 3 CO2 + 2 Succinate + H2O
   enzyme:  (EC 1.14.11); gibberellin-44 dioxygenase (EC 1.14.11.12)
   note: The reaction is unbalanced by 2 electrons. Currently, there is no explanation in the literature for that. Until such time as the reaction mechanism has been refined this reaction remains charge unbalanced but will be corrected as soon as new information is published.; natural substrates
   ids: KEGG R03807; MetaCyc RXN1F-169
5. H+ + gibberellin44 (open lactone form) + 2-oxoglutarate + dioxygen = gibberellin A38 + succinate + CO2 + H2O
   enzyme:  (EC 1.14.20)
   note: natural substrates
   ids: MetaCyc RXN-6524
6. gibberellin A19 + dioxygen + 2-oxoglutarate = H+ + gibberellin A17 + succinate + CO2
   enzyme:  (EC 1.14.11)
   note: C20 oxidation deactivates gibberellin biological activity.; natural substrates
   ids: MetaCyc RXN1F-101
7. gibberellin A12 + reduced [NADPH-hemoprotein reductase] + dioxygen = gibberellin A53 + oxidized [NADPH-hemoprotein reductase] + H2O
   enzyme:  (EC 1.14.14)
   note: natural substrates, generic, protein
   ids: MetaCyc RXN1F-143
Gene names in square brackets are Swiss-Prot proteins with that EC number.